Curated chemical-gene interactions, Comparative Toxicogenomics Database
Organism: Rattus norvegicus

Interactions in context:
- BCL2L1 gene mutant form results in decreased susceptibility to the compound (PMID 10970895)

Compound: TN 16 (MeSH C038092)
